# Transcription factor GATA-4 (GATA4, UniProt P43694)

Organism: Homo sapiens

## Function
Transcriptional activator that binds to the consensus sequence 5'-AGATAG-3' and plays a key role in cardiac development and function (PubMed:24000169, PubMed:27984724). In cooperation with TBX5, it binds to cardiac super-enhancers and promotes cardiomyocyte gene expression, while it downregulates endocardial and endothelial gene expression (PubMed:27984724). Involved in bone morphogenetic protein (BMP)-mediated induction of cardiac-specific gene expression. Binds to BMP response element (BMPRE) DNA sequences within cardiac activating regions (By similarity). Acts as a transcriptional activator of ANF in cooperation with NKX2-5 (By similarity). Promotes cardiac myocyte enlargement (PubMed:20081228). Required during testicular development (PubMed:21220346). May play a role in sphingolipid signaling by regulating the expression of sphingosine-1-phosphate degrading enzyme, spingosine-1-phosphate lyase (PubMed:15734735).

## Regulation
Serum response factor activates (+) [Serum response factor:Transcription factor GATA-4:Homeobox protein Nkx-2.5]
Transcription factor GATA-4 activates (+) [Serum response factor:Transcription factor GATA-4:Homeobox protein Nkx-2.5]
Homeobox protein Nkx-2.5 activates (+) [Serum response factor:Transcription factor GATA-4:Homeobox protein Nkx-2.5]
[Serum response factor:Transcription factor GATA-4:Homeobox protein Nkx-2.5] activates (+) [Serum response factor:Transcription factor GATA-4:Homeobox protein Nkx-2.5]